One subsystem of Published model iRS1597, a genome-scale metabolic model of Arabidopsis thaliana: 3 reactions and 4 genes.
The model file names no subsystems; reactions are grouped by the subsystem or pathway that their identifiers have in BiGG, VMH, KEGG or MetaCyc, so a group may be only a fragment of its pathway.

reaction | equation | compartment | EC | gene rule | PMID
3alpha,7alpha,24-trihydroxy-5beta-cholestanoyl-CoA:NAD+ | NAD+ + 3alpha,7alpha,24-Trihydroxy-5beta-cholestanoyl-CoA ⇌ NADH + H+ + 3alpha,7alpha-Dihydroxy-5beta-24-oxocholestanoyl-CoA | cytoplasm | - | MFP2 | -
Propanoyl-CoA:acetyl-CoA C-acyltransferase; | CoA + 3alpha,7alpha-Dihydroxy-5beta-24-oxocholestanoyl-CoA → Propanoyl-CoA + Chenodeoxyglycocholoyl-CoA | cytoplasm | - | PKT4 or (PKT3 and KAT5) | -
3alpha,7alpha,12alpha-trihydroxy-5beta-cholanoyl-CoA:propanoyl-CoA | CoA + 3alpha,7alpha,12alpha-Trihydroxy-5beta-24-oxocholestanoyl-CoA → Propanoyl-CoA + Choloyl-CoA | cytoplasm | - | PKT4 or (PKT3 and KAT5) | -

Genes: MFP2, PKT4, PKT3, KAT5

Subsystem: Primary bile acid biosynthesis